Reaction: 2-keto-4-pentenoate + H(+) + formate = 2-Hydroxymuconic semialdehyde + H2O
Mass and charge balanced.
Compounds:
- 2-keto-4-pentenoate (MNXM1364413; seedM:cpd27712), C5H5O3, charge -1, SMILES C=CCC(=O)C(=O)[O-]
- H(+) (MNXM1; mnx:PROTON), H, charge 1, SMILES [H+]
- formate (MNXM39; chebi:15740), CHO2, charge -1, SMILES [H]C(=O)[O-]
- 2-Hydroxymuconic semialdehyde (MNXM1370982; seedM:cpd00518), C6H5O4, charge -1, SMILES O=CCC=CC(=O)C(=O)[O-]
- H2O (WATER; mnx:WATER), H2O, charge 0, SMILES [H]O[H]

The same reaction in each source database:
- ModelSEED: H2O + 2-Hydroxymuconic semialdehyde = Formate + H+ + 2-keto-4-pentenoate

Names: HOD hydrolase; 2-hydroxy-6-oxohepta-2,4-dienoate hydrolase; 2-hydroxymuconate-semialdehyde formylhydrolase; 2-hydroxymuconate-semialdehyde hydrolase; 2-hydroxymuconic semialdehyde hydrolase; 3.7.1.9-RXN.c; HMSH; 2-hydroxymuconate-6-semialdehyde hydrolase
EC numbers: 3.7.1.9 (2-hydroxymuconate-6-semialdehyde hydrolase)
Source identifiers: ModelSEED rxn18913
MetaNetX MNXR198325
